Organism: Mus musculus
Source: CORUM 5.0

Subunits:
Ar
Ncoa1
Smarcc1

Complex: Ar-Ncoa1-Smrc1 complex